pectate lyase C (polysaccharide lyase 1 family) (EC 4.2.2.2): catalytic mechanism

Involved in maceration and soft-rotting of plant tissue. Pectate lyase catalyses the eliminative cleavage of pectate to give oligosaccharides with 4-deoxy-alpha-D-gluc-4-enuronosyl groups at their non-reducing ends.
Reference protein: Pectate lyase C, pelC (P11073) of Dickeya chrysanthemi (Pectobacterium chrysanthemi) (Erwinia chrysanthemi)
Reaction: oligogalacturonide (CHEBI:62533) => alpha-D-galacturonic acid (CHEBI:33885) + 4-(4-deoxy-alpha-D-gluc-4-enosyluronic acid)-D-galacturonic acid (CHEBI:27450)

Catalytic residues:
- Glu188 (Glu166 in PDB 2pec chain A, CATH 2.160.20.10): metal ligand
- Asp192 (Asp170 in PDB 2pec chain A, CATH 2.160.20.10): metal ligand
- Asp151 (Asp129 in PDB 2pec chain A, CATH 2.160.20.10): metal ligand
- Asp153 (Asp131 in PDB 2pec chain A, CATH 2.160.20.10): metal ligand
- Arg240 (Arg218 in PDB 2pec chain A, CATH 2.160.20.10): modifies pKa, proton shuttle (general acid/base)

Mechanism proposal 1 (rating 3 of 3): The reaction proceeds via a beta-elimination reaction in which the highly conserved Arg218 (activated by Ca(II)) acts as a general acid/base.
Step 1. 
References: Characterization and implications of Ca2+ binding to pectate lyase C. (PMID:12540845); Structure and function of pectic enzymes: Virulence factors of plant pathogens (PMID:10922032); doi:10.1104/pp.107.2.349
